Organism: Caenorhabditis elegans

Components:
capg-1 (Condensin complex subunit capg-1, UniProt G5EFJ4)
dpy-26 (Condensin complex subunit dpy-26, UniProt G5EGE9)
dpy-27 (Chromosome condensation protein dpy-27, UniProt P48996)
mix-1 (Mitotic chromosome and X-chromosome-associated protein mix-1, UniProt Q09591)
dpy-28 (Condensin complex subunit 1, UniProt Q9U2M1)

Evidence: physical interaction evidence used in manual assertion (ECO:0000353); intact:EBI-16425818
References: PMID 18050416, PMID 19119011, PMID 28301465

Complex: Condensin I-like dosage compensation complex
Complex Portal accession: CPX-1273

Modulates chromosome and sex-specific gene expression. Binds to the two X chromosomes of hermaphrodites to negatively regulate transcription during interphase, and thus ensures that X-linked gene dosage from the X chromosome is equal to the single X in the XO males. In C.elegans, this complex does not appear to have mitotic function.

Gene Ontology: negative regulation of gene expression (GO:0010629); dosage compensation complex (GO:0046536); dosage compensation by hypoactivation of X chromosome (GO:0042464); X chromosome (GO:0000805)